Organism: Escherichia coli K-12 MG1655
EC: 5.6.2.3
Location: Cytoplasmic
General function: Involved in nucleotide binding
Specific function: Exhibits several catalytic activities, including ATP- dependent exonuclease, ATP-stimulated endonuclease, ATP-dependent unwinding and DNA-dependent ATPase activities. Strand cleavage occurs 5' to 3' during the unwinding of duplex DNA at CHI sequences, which locally stimulate recombination

## Gene Ontology
Component: exodeoxyribonuclease V complex; macromolecular complex; protein complex
Function: binding; catalytic activity; exodeoxyribonuclease activity; exodeoxyribonuclease activity, producing 5'-phosphomonoesters; exodeoxyribonuclease V activity; exonuclease activity; helicase activity; hydrolase activity; hydrolase activity, acting on acid anhydrides; hydrolase activity, acting on acid anhydrides, in phosphorus-containing anhydrides; hydrolase activity, acting on ester bonds; nuclease activity; nucleoside-triphosphatase activity; nucleotide binding; pyrophosphatase activity

## References
PMID 9278503, PMID 3537961, PMID 3537960, PMID 16738553

Protein: Exodeoxyribonuclease V alpha chain (recD, b2819, UniProt P04993); also called Exodeoxyribonuclease V 67 kDa polypeptide